Glycine, serine and threonine metabolism in Rothia mucilaginosa ATCC 25296
Subsystem of iRM23NL: Genome-scale metabolic model of Rothia mucilaginosa DSM20746 (BioModels MODEL2310240001), a genome-scale metabolic model of Rothia mucilaginosa ATCC 25296. It holds 14 reactions and 13 genes.

reaction | equation | compartment | EC | gene rule | PMID
ASPK: Aspartate kinase | L-Aspartate + ATP -> 4-Phospho-L-aspartate + ADP | cytosol | 2.7.2.4 | ROTMU0001_RS08675 | -
ASAD: Aspartate-semialdehyde dehydrogenase | L-Aspartate 4-semialdehyde + Nicotinamide adenine dinucleotide phosphate + Phosphate <-> 4-Phospho-L-aspartate + H+ + Nicotinamide adenine dinucleotide phosphate - reduced | cytosol | 1.2.1.11 | asd [ROTMU0001_RS04335] | -
CYSTGL: Cystathionine g lyase | L-Cystathionine + H2O -> 2-Oxobutanoate + L-Cysteine + Ammonium | cytosol | 4.4.1.1 | ROTMU0001_RS08860 | -
HSDy: Homoserine dehydrogenase (NADPH) | L-Homoserine + Nicotinamide adenine dinucleotide phosphate <-> L-Aspartate 4-semialdehyde + H+ + Nicotinamide adenine dinucleotide phosphate - reduced | cytosol | 1.1.1.3 | ROTMU0001_RS01665 | -
HSK: Homoserine kinase | ATP + L-Homoserine -> ADP + O-Phospho-L-homoserine + H+ | cytosol | 2.7.1.39 | thrB [ROTMU0001_RS01675] | -
THRS: Threonine synthase | H2O + O-Phospho-L-homoserine -> Phosphate + L-Threonine | cytosol | 4.2.3.1 | thrC [ROTMU0001_RS01670] | -
THRD_L: L-threonine deaminase | L-Threonine -> 2-Oxobutanoate + Ammonium | cytosol | 4.3.1.19, 1.1.1.103 | ilvA [ROTMU0001_RS07135] | -
PGM: Phosphoglycerate mutase | D-Glycerate 2-phosphate <-> 3-Phospho-D-glycerate | cytosol | 5.4.2.1, 5.4.2.11, 5.4.2.12 | ROTMU0001_RS08870 | -
SERD_L: L-serine deaminase | L-Serine -> Ammonium + Pyruvate | cytosol | 4.3.1.15, 4.3.1.17, 4.3.1.19 | ilvA [ROTMU0001_RS07135] | -
GHMT2r: Glycine hydroxymethyltransferase, reversible | L-Serine + 5,6,7,8-Tetrahydrofolate <-> Glycine + H2O + 5,10-Methylenetetrahydrofolate | cytosol | 2.1.2.1 | glyA [ROTMU0001_RS07260] | -
GCCa: Glycine-cleavage complex | Glycine + H+ + Lipoylprotein S2X -> S Aminomethyldihydrolipoylprotein CH6NS2X + CO2 | cytosol | 1.4.4.2 | ROTMU0001_RS03640 | -
GCCb: Glycine cleavage complex | S Aminomethyldihydrolipoylprotein CH6NS2X + 5,6,7,8-Tetrahydrofolate -> Dihydrolipolprotein H2S2X + 5,10-Methylenetetrahydrofolate + Ammonium | cytosol | 2.1.2.10 | gcvT [ROTMU0001_RS04540] | -
GCCc: Glycine-cleavage complex | Dihydrolipolprotein H2S2X + Nicotinamide adenine dinucleotide -> H+ + Lipoylprotein S2X + Nicotinamide adenine dinucleotide - reduced | cytosol | 1.8.1.4 | ROTMU0001_RS03640 | -
TRPS1: Tryptophan synthase (indoleglycerol phosphate) | C'-(3-Indolyl)-glycerol 3-phosphate + L-Serine -> Glyceraldehyde 3-phosphate + H2O + L-Tryptophan | cytosol | 4.2.1.20 | trpB [ROTMU0001_RS03275] and trpA [ROTMU0001_RS03280] | -